EC 1.8.1.9: thioredoxin-disulfide reductase (BRENDA) (part 12 of 22)

KM (continued):
- 2.4 mM for 5,5'-dithiobis(2-nitrobenzoic acid) (TrxR-16, TrxR lacking the last 16 C-terminal amino acids); Homo sapiens [Urig 2006]
- 2.4 mM for NADPH (TrxR-16, TrxR lacking the last 16 C-terminal amino acids); Homo sapiens [Urig 2006]
- 2.5 mM for 5,5'-dithio-bis(2-nitrobenzoic acid) (pH 7.2, temperature not specified in the publication); Euglena gracilis [Tamaki 2015]
- 2.5 mM for H2O2 (wild-type enzyme, Km-value can be reduced by addition of selenocysteine); Rattus norvegicus [Zhong 2000]
- 2.72 mM for 5,5'-dithiobis(2-nitrobenzoic acid) (truncated mutant enzyme (missing residues CUG from the C-terminus) so that Gly521 is the C-terminal amino acid); Mus musculus [Eckenroth 2007a]
- 2.89 mM for Lipoamide (wild type enzyme, in TE buffer, at 20°C); Rattus norvegicus [Cheng 2009]
- 3.3 mM for 5,5'-dithiobis(2-nitrobenzoic acid) (TrxR-16 mutant K29R); Homo sapiens [Urig 2006]
- 3.3 mM for NADPH (TrxR-16 mutant K29R); Homo sapiens [Urig 2006]
- 3.6 mM for NADPH; Aeropyrum pernix [Jeon 2002]
- 3.68 mM for Lipoamide (mutant enzyme Y116I, in TE buffer, at 20°C); Rattus norvegicus [Cheng 2009]
- 35 mM for thioredoxin (semisynthetic enzyme with 63% content of selenium); Mus musculus [Eckenroth 2006]
- 4.1 mM for 5,5'-dithiobis(2-nitrobenzoic acid) (truncated thioredoxin reductase missing its final eight amino acids, in 50 mM potassium phosphate at pH 7.0); Drosophila melanogaster [Lacey 2008]
- 4.5 mM for 5,5'-dithiobis(2-nitrobenzoic acid) (TrxR-16 mutant K29R/H108Y); Homo sapiens [Urig 2006]
- 4.5 mM for NADPH (TrxR-16 mutant K29R/H108Y); Homo sapiens [Urig 2006]
- 5.59 mM for Lipoamide (mutant enzyme Y116T, in TE buffer, at 20°C); Rattus norvegicus [Cheng 2009]
- 6.6 mM for hydrogen peroxide (semisynthetic enzyme with 91% content of selenium); Mus musculus [Eckenroth 2006]
- 6.6 mM for thioredoxin (mutant enzyme U489C); Mus musculus [Eckenroth 2006]
- 67.6 mM for thioredoxin (semisynthetic enzyme with 91% content of selenium); Mus musculus [Eckenroth 2006]

kcat:
- transhydrogenase activity of mutants and wild-type enzyme with thioredoxin and FAD; Escherichia coli [Wang 1996]
- turnover number of semisynthetic truncated mTR3 enzymes; Mus musculus [Eckenroth 2007b]
- turnover number of truncated enzyme forms; Drosophila melanogaster [Eckenroth 2007b]
- wild-type and recombinant chimeric mutants in a coupled assay; Escherichia coli [Reynolds 2000]
- 0.012 s-1 for 5,5'-dithiobis(2-nitrobenzoic acid) (mutant U498C); Homo sapiens [Urig 2006]
- 0.016 s-1 for thioredoxin (Escherichia coli thioredoxin as substrate); Homo sapiens [Turanov 2006]
- 0.018 s-1 for 5,5'-dithiobis(2-nitrobenzoic acid) (TrxR-16 mutant K29R/H108Y/A119N/V478E); Homo sapiens [Urig 2006]
- 0.02 s-1 for thioredoxin (mutant enzyme U489C); Mus musculus [Eckenroth 2006]
- 0.052-2.1 s-1 for thioredoxin (thioredoxin from Escherichia coli, wild type enzyme); Caenorhabditis elegans [Lacey 2006]
- 0.06 s-1 for NADH (in 50 mM potassium phosphate, pH 7.0, 1 mM EDTA, temperature not specified in the publication); Solanum lycopersicum [Dai 2011]
- 0.075 s-1 for 5,5'-dithiobis(2-nitrobenzoic acid) (TrxR-16 mutant K29R/H108Y); Homo sapiens [Urig 2006]
- 0.083 s-1 for thioredoxin disulfide (full-length mouse enzyme with C-terminal sequence SCCS); Mus musculus [Eckenroth 2007a]
- 0.13 s-1 for thioredoxin disulfide (full-length mouse enzyme with C-terminal sequence GCCG); Mus musculus [Eckenroth 2007a]
- 0.16 s-1 for DTNB (mutant enzyme H509A); Plasmodium falciparum [Gilberger 1997]
- 0.2 s-1 for NADH (truncated mutant, pH 7.2, temperature not specified in the publication); Euglena gracilis [Tamaki 2015]
- 0.2 s-1 for NADH (with 5,5'-dithiobis(2-nitrobenzoic acid) as cosubstrate, in 50 mM potassium phosphate, pH 7.0, 2 mM EDTA at 30°C); Entamoeba histolytica [Arias 2012]
- 0.23 s-1 for 5,5'-dithiobis(2-nitrobenzoic acid) (with NADH as cosubstrate, in 50 mM potassium phosphate, pH 7.0, 2 mM EDTA at 30°C); Entamoeba histolytica [Arias 2012]
- 0.233 s-1 for DTNB (mutant enzyme H509Q); Plasmodium falciparum [Gilberger 1997]
- 0.243 s-1 for thioredoxin (SeC498C mutant enzyme, human thioredoxin); Rattus norvegicus [Zhong 2000]
- 0.25 s-1 for 5,5'-dithiobis(2-nitrobenzoic acid) (with NADPH as cosubstrate, in 50 mM potassium phosphate, pH 7.0, 2 mM EDTA at 30°C); Entamoeba histolytica [Arias 2012]
- 0.25 s-1 for NADPH (with 5,5'-dithiobis(2-nitrobenzoic acid) as cosubstrate, in 50 mM potassium phosphate, pH 7.0, 2 mM EDTA at 30°C); Entamoeba histolytica [Arias 2012]
- 0.35 s-1 for NADPH (in 50 mM potassium phosphate, pH 7.0, 1 mM EDTA, temperature not specified in the publication); Solanum lycopersicum [Dai 2011]
- 0.38 s-1 for thioredoxin (in 50 mM potassium phosphate, pH 7.0, 1 mM EDTA, temperature not specified in the publication); Solanum lycopersicum [Dai 2011]
- 0.43 s-1 for Hordeum vulgare thioredoxin disulfide h2 (pH 5.7, HvNTR1); Hordeum vulgare [Shahpiri 2008]
- 0.5 s-1 for thioredoxin (with NADH as cosubstrate, in 50 mM potassium phosphate, pH 7.0, 2 mM EDTA at 30°C); Entamoeba histolytica [Arias 2012]
- 0.52 s-1 for 5,5'-dithiobis(2-nitrobenzoic acid) (TrxR-16 mutant K29R); Homo sapiens [Urig 2006]
- 0.55 s-1 for 5,5'-dithiobis(2-nitrobenzoic acid) (TrxR-16, TrxR lacking the last 16 C-terminal amino acids); Homo sapiens [Urig 2006]
- 0.59 s-1 for NADPH (pH 7.2, temperature not specified in the publication); Euglena gracilis [Tamaki 2015]
- 0.61 s-1 for NADPH (pH 5.5, 60°C); Saccharolobus solfataricus [Ruocco 2004]
- 0.62 s-1 for 5,5'-dithiobis(2-nitrobenzoic acid); Medicago truncatula [Alkhalfioui 2006]
- 0.62 s-1 for 5,5'-dithiobis(2-nitrobenzoic acid) (pH 7.5); Medicago truncatula [Alkhalfioui 2006]
- 0.65 s-1 for NADPH (cosubstrate: 5,5'-dithiobis(2-nitrobenzoic acid), pH and temperature not specified in the publication); Methanosarcina acetivorans [McCarver 2014]
- 0.8 s-1 for Hordeum vulgare thioredoxin disulfide h2 (pH 5.7, HvNTR2); Hordeum vulgare [Shahpiri 2008]
- 0.817 s-1 for NADH (cosubstrate: 5,5'-dithiobis(2-nitrobenzoic acid), pH and temperature not specified in the publication); Methanosarcina acetivorans [McCarver 2014]
- 0.88 s-1 for 5,5'-dithio-bis(2-nitrobenzoic acid) (pH 7.2, temperature not specified in the publication); Euglena gracilis [Tamaki 2015]
- 0.97 s-1 for NADPH (truncated mutant, pH 7.2, temperature not specified in the publication); Euglena gracilis [Tamaki 2015]
- 1.175 s-1 for thioredoxin disulfide (Methanosarcina acetivorans thioredoxin 7, cosubstrate: NADPH, pH and temperature not specified in the publication); Methanosarcina acetivorans [McCarver 2014]
- 1.183 s-1 for hydrogen peroxide (semisynthetic enzyme with 91% content of selenium); Mus musculus [Eckenroth 2006]
- 1.2 s-1 for 5,5'-dithiobis(2-nitrobenzoic acid) (truncated recombinant enzyme (lacking the last two amino acids Sec597-Gly598), in 100 mM potassium phosphate pH 7.0, at 25°C); Schistosoma mansoni [Angelucci 2008]
- 1.23 s-1 for 5,5'-dithio-bis(2-nitrobenzoic acid) (truncated mutant, pH 7.2, temperature not specified in the publication); Euglena gracilis [Tamaki 2015]
- 1.25 s-1 for thioredoxin (with NADPH as cosubstrate, in 50 mM potassium phosphate, pH 7.0, 2 mM EDTA at 30°C); Entamoeba histolytica [Arias 2012]
- 1.3 s-1 for thioredoxin (pH 5.5, 60°C); Saccharolobus solfataricus [Ruocco 2004]
- 1.31 s-1 for Hordeum vulgare thioredoxin disulfide h2 (pH 7.4, HvNTR1); Hordeum vulgare [Shahpiri 2008]
- 1.43 s-1 for thioredoxin disulfide 8 (pH 7, 30°C); Entamoeba histolytica [Arias 2008]
- 1.6 s-1 for 5,5'-dithiobis(2-nitrobenzoic acid) (full-length Drosophila enzyme with C-terminal sequence SCCS); Drosophila melanogaster [Eckenroth 2007a]
- 1.6 s-1 for Lipoamide (isoform TrxR2, in 50 mM Tris-HCl, 1 mM EDTA, pH 8.0, at 37°C); Homo sapiens [Rackham 2011]
- 1.7 s-1 for ebsulfur disulfide (pH 7.5, temperature not specified in the publication); Escherichia coli [Lu 2013]
- 1.77 s-1 for 5,5'-dithiobis(2-nitrobenzoic acid) (in 50 mM potassium phosphate, pH 7.0, 1 mM EDTA, temperature not specified in the publication); Solanum lycopersicum [Dai 2011]
- 1.8 s-1 for Hordeum vulgare thioredoxin 2 (mutant G225R/G226D/P227V, pH 7.5, temperature not specified in the publication); Hordeum vulgare subsp. vulgare [Kirkensgaard 2014]
- 1.8 s-1 for lipoic acid (isoform TrxR1, in 50 mM Tris-HCl, 1 mM EDTA, pH 8.0, at 37°C); Homo sapiens [Rackham 2011]
- 1.83 s-1 for rat thioredoxin (insulin coupled assay); Homo sapiens [Tamura 1996]
- 10.17 s-1 for thioredoxin (thioredoxin from Escherichia coli, wild type enzyme); Caenorhabditis elegans [Lacey 2006]
- 10.3 s-1 for thioredoxin-CAC (mutant, pH 8.0); Escherichia coli [Gleason 1990]
- 10.3 s-1 for thioredoxin-R (mutant, pH 8.0); Escherichia coli [Gleason 1990]
- 10.4 s-1 for Arabidopsis thaliana thioredoxin 3 (mutant W42A, pH 7.5, temperature not specified in the publication); Hordeum vulgare subsp. vulgare [Kirkensgaard 2014]
- 10.4 s-1 for Hordeum vulgare thioredoxin 2 (mutant W42A, pH 7.5, temperature not specified in the publication); Hordeum vulgare subsp. vulgare [Kirkensgaard 2014]
- 10.7 s-1 for 5,5'-dithio-bis(2-nitrobenzoic acid) (pH 7.2, temperature not specified in the publication); Euglena gracilis [Tamaki 2015]
- 10.7 s-1 for Arabidopsis thaliana thioredoxin 3 (mutant N45A/D46A, pH 7.5, temperature not specified in the publication); Hordeum vulgare subsp. vulgare [Kirkensgaard 2014]
- 10.8 s-1 for 5,5'-dithio-bis(2-nitrobenzoic acid) (pH 8.0, 30°C); Babesia bovis [Regner 2014]
- 1030 s-1 for thioredoxin (human thioredoxin); Bos taurus [Watabe 1999]
- 106.3 s-1 for 5,5'-dithiobis(2-nitrobenzoic acid) (purified, recombinant, dimeric enzyme); Rattus norvegicus [Rengby 2009]
- 109.8 s-1 for NADPH (pH 7.5, 50°C); Meleagris gallopavo [Temel 2017]
- 11 s-1 for Arabidopsis thaliana thioredoxin 3 (mutant W42A/M43A, pH 7.5, temperature not specified in the publication); Hordeum vulgare subsp. vulgare [Kirkensgaard 2014]
- 11.4 s-1 for Hordeum vulgare thioredoxin 2 (mutant M43A, pH 7.5, temperature not specified in the publication); Hordeum vulgare subsp. vulgare [Kirkensgaard 2014]
- 11.7 s-1 for ebsulfur (pH 7.5, temperature not specified in the publication); Escherichia coli [Lu 2013]
- 11.96 s-1 for 5,5'-dithio-bis(2-nitrobenzoic acid) (pH 7.8, 37°C); Haemonchus contortus [Lu 2013]
- 114.1 s-1 for thioredoxin disulfide (purified, recombinant, dimeric enzyme); Rattus norvegicus [Rengby 2009]
- 12 s-1 for methylseleninate (recombinant protein); Drosophila melanogaster [Gromer 2002]
- 12.1 s-1 for Hordeum vulgare thioredoxin 1 (wild-type, pH 7.5, temperature not specified in the publication); Hordeum vulgare subsp. vulgare [Kirkensgaard 2014]
- 1200 s-1 for thioredoxin; Bos taurus [Watabe 1999]
- 13.2 s-1 for thioredoxin (mutant C139S); Escherichia coli [Prongay 1989]
- 13.3 s-1 for thioredoxin disulfide (pH 7.0, 30°C); Leptospira biflexa serovar Patoc [Sasoni 2016]
- 1300 s-1 for thioredoxin (thioredoxin from E. coli); Bos taurus [Watabe 1999]
- 14 s-1 for methylseleninate; Mus musculus [Gromer 2002]
- 14.3 s-1 for thioredoxin (thioredoxin-2 from Drosophila melanogaster, pH 7.4); Anopheles gambiae [Bauer 2003a]
- 14.8 s-1 for Arabidopsis thaliana thioredoxin 3 (mutant M43A, pH 7.5, temperature not specified in the publication); Hordeum vulgare subsp. vulgare [Kirkensgaard 2014]
- 15.3 s-1 for Arabidopsis thaliana thioredoxin 3 (mutant Delta42-47, pH 7.5, temperature not specified in the publication); Hordeum vulgare subsp. vulgare [Kirkensgaard 2014]
- 15.4 s-1 for thioredoxin (thioredoxin-1 from Anopheles gambiae, pH 7.4); Anopheles gambiae [Bauer 2003a]
- 15.6 s-1 for 5,5'-dithiobis(2-nitrobenzoic acid) (truncated mutant enzyme (missing residues CUG from the C-terminus) so that Gly521 is the C-terminal amino acid); Mus musculus [Eckenroth 2007a]
- 15.7 s-1 for thioredoxin (thioredoxin-1 from Plasmodium falciparum, pH 7.4); Anopheles gambiae [Bauer 2003a]
- 15.9 s-1 for Hordeum vulgare thioredoxin 2 mutant I51G (wild-type, pH 7.5, temperature not specified in the publication); Hordeum vulgare subsp. vulgare [Kirkensgaard 2014]
- 16 s-1 for 5,5'-dithiobis(2-nitrobenzoic acid) (full length enzyme, in 100 mM potassium phosphate pH 7.0, at 25°C); Schistosoma mansoni [Angelucci 2008]
- 16.05 s-1 for methaneseleninic acid (at pH 6.1 and 37°C); Mus musculus [Snider 2010]
- 1600 s-1 for selenocysteine; Bos taurus [Watabe 1999]
- 167 s-1 for alloxan; Bos taurus [Holmgren 1980]
- 174.3 s-1 for 5-hydroxy-1,4-naphthoquinone (mutant enzyme Y116I, in TE buffer, at 20°C); Rattus norvegicus [Cheng 2009]
- 18.73 s-1 for 5,5'-dithiobis(2-nitrobenzoic acid) (isoform TrxR1, in 50 mM Tris-HCl, 1 mM EDTA, pH 7.0, at 37°C); Homo sapiens [Rackham 2011]
- 19.2 s-1 for thioredoxin disulfide; Taenia crassiceps [Rendon 2004]
- 19.97 s-1 for thioredoxin (human thioredoxin as substrate); Mus musculus [Turanov 2006]
- 2 s-1 for thioredoxin 41 (with NADH as cosubstrate, in 50 mM potassium phosphate, pH 7.0, 2 mM EDTA at 30°C); Entamoeba histolytica [Arias 2012]
- 2-3.7 s-1 for Lipoamide (wild type enzyme, in TE buffer, at 20°C); Rattus norvegicus [Cheng 2009]
- 2.2 s-1 for thioredoxin 41 (with NADPH as cosubstrate, in 50 mM potassium phosphate, pH 7.0, 2 mM EDTA at 30°C); Entamoeba histolytica [Arias 2012]
- 2.2 s-1 for thioredoxin disulfide 41 (pH 7, 30°C); Entamoeba histolytica [Arias 2008]
- 2.23 s-1 for 5,5'-dithiobis(2-nitrobenzoic acid) (wild type enzyme); Caenorhabditis elegans [Lacey 2006]
- 2.23 s-1 for 5,5'-dithiobis(2-nitrobenzoic acid) (wild type enzyme, in 50 mM potassium phosphate at pH 7.0); Caenorhabditis elegans [Lacey 2008]
- 2.25 s-1 for Hordeum vulgare thioredoxin disulfide h1 (pH 7.4, HvNTR1); Hordeum vulgare [Shahpiri 2008]
- 2.38 s-1 for thioredoxin (mutant C136S); Escherichia coli [Prongay 1989]
- 2.4 s-1 for 5,5'-dithiobis(2-nitrobenzoic acid) (truncated enzyme (missing residues CCS from the C-terminus) so that Ser488 is the C-terminal amino acid); Drosophila melanogaster [Eckenroth 2007a]
- 2.53 s-1 for 5,5'-dithiobis(2-nitrobenzoic acid) (truncated thioredoxin reductase missing its final eight amino acids, in 50 mM potassium phosphate at pH 7.0); Caenorhabditis elegans [Lacey 2008]
- 2.6 s-1 for Hordeum vulgare thioredoxin 2 mutant E86A (mutant R140A, pH 7.5, temperature not specified in the publication); Hordeum vulgare subsp. vulgare [Kirkensgaard 2014]
- 2.6 s-1 for thioredoxin 8 (with NADH as cosubstrate, in 50 mM potassium phosphate, pH 7.0, 2 mM EDTA at 30°C); Entamoeba histolytica [Arias 2012]
- 2.62 s-1 for 5,5'-dithiobis(2-nitrobenzoic acid) (pH 7, 25°C); Drosophila melanogaster [Eckenroth 2007b]
- 2.62 s-1 for 5,5'-dithiobis(2-nitrobenzoic acid) (wild type enzyme, in 50 mM potassium phosphate at pH 7.0); Drosophila melanogaster [Lacey 2008]
- 2.7 s-1 for thioredoxin 8 (with NADPH as cosubstrate, in 50 mM potassium phosphate, pH 7.0, 2 mM EDTA at 30°C); Entamoeba histolytica [Arias 2012]
- 2.98 s-1 for Hordeum vulgare thioredoxin disulfide h2 (pH 7.4, HvNTR2); Hordeum vulgare [Shahpiri 2008]
- 20 s-1 for Babesia bovis thioredoxin (pH 8.0, 30°C); Babesia bovis [Regner 2014]
- 20 s-1 for NADPH (pH 8.0, 30°C); Babesia bovis [Regner 2014]
- 20.83 s-1 for 5,5'-dithiobis(2-nitrobenzoic acid) (full-length mouse enzyme with C-terminal sequence GCUG); Mus musculus [Eckenroth 2007a]
- 20.85 s-1 for 5,5'-dithiobis(2-nitrobenzoic acid) (wild type enzyme, in 50 mM potassium phosphate at pH 7.0); Mus musculus [Lacey 2008]
- 21.6 s-1 for 5,5'-dithiobis(2-nitrobenzoic acid) (truncated thioredoxin reductase missing its final eight amino acids, in 50 mM potassium phosphate at pH 7.0); Drosophila melanogaster [Lacey 2008]
- 22 s-1 for thioredoxin (wild-type); Escherichia coli [Prongay 1989]
- 22.7 s-1 for thioredoxin K36E (mutant, pH 8.0); Escherichia coli [Gleason 1990]
- 22.7 s-1 for thioredoxin P34S (mutant, pH 8.0); Escherichia coli [Gleason 1990]
- 22.8 s-1 for thioredoxin (wild-type, pH 8.0); Escherichia coli [Gleason 1990]
- 23 s-1 for methylseleninate; Homo sapiens [Gromer 2002]
- 24.1 s-1 for 5-hydroxy-1,4-naphthoquinone (wild type enzyme, in TE buffer, at 20°C); Rattus norvegicus [Cheng 2009]
- 25 s-1 for thioredoxin (semisynthetic enzyme with 63% content of selenium); Mus musculus [Eckenroth 2006]
- 25.78 s-1 for thioredoxin (human thioredoxin as substrate); Homo sapiens [Turanov 2006]
- 27.4 s-1 for thioredoxin (rat thioredoxin as substrate); Homo sapiens [Turanov 2006]
- 27.6 s-1 for Lipoamide (mutant enzyme Y116I, in TE buffer, at 20°C); Rattus norvegicus [Cheng 2009]
- 29.5 s-1 for DTNB; Homo sapiens [Tamura 1996]
- 29.5 s-1 for thioredoxin (Escherichia coli thioredoxin as substrate); Mus musculus [Turanov 2006]
- 3.26 s-1 for Hordeum vulgare thioredoxin disulfide h1 (pH 7.4, HvNTR2); Hordeum vulgare [Shahpiri 2008]
- 3.3 s-1 for Lipoamide (isoform TrxR1, in 50 mM Tris-HCl, 1 mM EDTA, pH 8.0, at 37°C); Homo sapiens [Rackham 2011]
- 3.5 s-1 for thioredoxin (human thioredoxin as substrate); Mus musculus [Turanov 2006]
- 3.9 s-1 for Arabidopsis thaliana thioredoxin 3 (mutant G225R/G226D/P227V, pH 7.5, temperature not specified in the publication); Hordeum vulgare subsp. vulgare [Kirkensgaard 2014]
- 30 s-1 for thioredoxin disulfide (full length enzyme, in 50 mM potassium phosphate pH 7.0, at 25°C); Schistosoma mansoni [Angelucci 2008]
- 30.02 s-1 for 5,5'-dithiobis(2-nitrobenzoic acid) (wild type enzyme, 10 mM potassium phosphate buffer (pH 7.0) containing 10 mM EDTA, at 25°C); Homo sapiens [Yuan 2010]
- 31 s-1 for methylseleninate; Plasmodium falciparum [Gromer 2002]
- 31.2 s-1 for Lipoamide (mutant enzyme Y116T, in TE buffer, at 20°C); Rattus norvegicus [Cheng 2009]
- 33 s-1 for FAD; Escherichia coli [Lennon 1996]
- 33.08 s-1 for 5,5'-dithiobis(2-nitrobenzoic acid) (purified, recombinant, tetrameric enzyme); Rattus norvegicus [Rengby 2009]
- 33.3 s-1 for NADPH; Saccharomyces cerevisiae [Speranza 1973]
- 33.33 s-1 for 5,5'-dithiobis(2-nitrobenzoic acid) (wild type enzyme); Homo sapiens [Urig 2006]
- 34 s-1 for thioredoxin 3 (wild type enzyme, pH and temperature not specified in the publication); Saccharomyces cerevisiae [Oliveira 2010]
- 37 s-1 for thioredoxin (semisynthetic enzyme with 91% content of selenium); Mus musculus [Eckenroth 2006]
- 37 s-1 for thioredoxin disulfide (full-length mouse enzyme with C-terminal sequence GCUG); Mus musculus [Eckenroth 2007a]
- 37.88 s-1 for thioredoxin (rat thioredoxin as substrate); Mus musculus [Turanov 2006]
- 4.01 s-1 for NADPH (pH 7.0, 30°C); Leptospira biflexa serovar Patoc [Sasoni 2016]
- 4.03 s-1 for thioredoxin (thioredoxin from Escherichia coli, mutant TR-SCCS); Caenorhabditis elegans [Lacey 2006]
- 4.1 s-1 for Escherichia coli thioredoxin (pH 8.0, 30°C); Babesia bovis [Regner 2014]
- 4.2 s-1 for Hordeum vulgare thioredoxin 2 (mutant N139A, pH 7.5, temperature not specified in the publication); Hordeum vulgare subsp. vulgare [Kirkensgaard 2014]
- 4.2 s-1 for Hordeum vulgare thioredoxin 2 mutant E86A (mutant N139A, pH 7.5, temperature not specified in the publication); Hordeum vulgare subsp. vulgare [Kirkensgaard 2014]
- 4.58 s-1 for DTNB (wild-type enzyme); Plasmodium falciparum [Gilberger 1997]
- 4.8 s-1 for Arabidopsis thaliana thioredoxin 3 (wild-type, pH 7.5, temperature not specified in the publication); Hordeum vulgare subsp. vulgare [Kirkensgaard 2014]
- 4.99 s-1 for thioredoxin disulfide (pH 7, 25°C); Drosophila melanogaster [Eckenroth 2007b]
- 40.98 s-1 for thioredoxin disulfide (mutant enzyme Y116I, in TE buffer, at 20°C); Rattus norvegicus [Cheng 2009]
- 41.7 s-1 for thioredoxin (wild-type enzyme, human thioredoxin); Rattus norvegicus [Zhong 2000]
- 42.9 s-1 for thioredoxin 2 (wild type enzyme, pH and temperature not specified in the publication); Saccharomyces cerevisiae [Oliveira 2010]
- 43.7 s-1 for thioredoxin 1 (wild type enzyme, pH and temperature not specified in the publication); Saccharomyces cerevisiae [Oliveira 2010]
- 44.85 s-1 for thioredoxin disulfide (mutant enzyme Y116T, in TE buffer, at 20°C); Rattus norvegicus [Cheng 2009]
- 46.57 s-1 for thioredoxin (Escherichia coli thioredoxin as substrate); Homo sapiens [Turanov 2006]
- 47-73 s-1 for thioredoxin disulfide (purified, recombinant, tetrameric enzyme); Rattus norvegicus [Rengby 2009]
- 47.1 s-1 for thioredoxin 2 (mutant enzyme K137A, pH and temperature not specified in the publication); Saccharomyces cerevisiae [Oliveira 2010]
- 47.72 s-1 for 5,5'-dithiobis(2-nitrobenzoic acid) (mutant enzyme Y116T, in TE buffer, at 20°C); Rattus norvegicus [Cheng 2009]
- 48.42 s-1 for 5,5'-dithiobis(2-nitrobenzoic acid) (truncated thioredoxin reductase missing its final eight amino acids, in 50 mM potassium phosphate at pH 7.0); Mus musculus [Lacey 2008]
- 49.87 s-1 for 5,5'-dithiobis(2-nitrobenzoic acid) (mutant enzyme Y116I, in TE buffer, at 20°C); Rattus norvegicus [Cheng 2009]
- 5 s-1 for Arabidopsis thaliana thioredoxin 3 (mutant G222D/A223G/G224E, pH 7.5, temperature not specified in the publication); Hordeum vulgare subsp. vulgare [Kirkensgaard 2014]
- 5 s-1 for Arabidopsis thaliana thioredoxin 3 (mutant G225R/G226D, pH 7.5, temperature not specified in the publication); Hordeum vulgare subsp. vulgare [Kirkensgaard 2014]
- 5.1 s-1 for GSSG; Taenia crassiceps [Rendon 2004]
- 5.1 s-1 for Hordeum vulgare thioredoxin 2 (mutant R140A, pH 7.5, temperature not specified in the publication); Hordeum vulgare subsp. vulgare [Kirkensgaard 2014]
- 5.3 s-1 for Hordeum vulgare thioredoxin 2 mutant E86A (wild-type, pH 7.5, temperature not specified in the publication); Hordeum vulgare subsp. vulgare [Kirkensgaard 2014]
- 5.3 s-1 for thioredoxin (thioredoxin from Escherichia coli, mutant TR-GCCS); Caenorhabditis elegans [Lacey 2006]
- 5.5 s-1 for 5,5'-dithiobis(2-nitrobenzoic acid) (pH 7.4); Anopheles gambiae [Bauer 2003a]
- 5.58 s-1 for thioredoxin (insulin coupled assay method); Homo sapiens [Tamura 1996]
- 5.8 s-1 for thioredoxin disulfide (full-length Drosophila enzyme with C-terminal sequence SCCS); Drosophila melanogaster [Eckenroth 2007a]
- 5.9 s-1 for Arabidopsis thaliana thioredoxin 3 (pH 7.5, temperature not specified in the publication); Arabidopsis thaliana [Kirkensgaard 2014]
- 50 s-1 for thioredoxin; Rattus norvegicus [Luthman 1982]
- 50.3 s-1 for DTNB (chimeric enzyme mutant, partly from Salmonella typhimurium AhpF protein); Escherichia coli [Reynolds 2000]
- 500 s-1 for protein disulfide-isomerase; Bos taurus [Lundström 1990]
- 52.75 s-1 for 5-hydroxy-1,4-naphthoquinone (mutant enzyme Y116T, in TE buffer, at 20°C); Rattus norvegicus [Cheng 2009]
- 6 s-1 for NADPH (pH 7.0, 30°C); Leptospira interrogans serovar Copenhageni [Sasoni 2016]
- 6.08 s-1 for hydrogen peroxide (semisynthetic enzyme with 91% content of selenium); Mus musculus [Eckenroth 2006]
- 6.4 s-1 for NADPH (pH 7.2, temperature not specified in the publication); Euglena gracilis [Tamaki 2015]
- 63.2 s-1 for thioredoxin; Aeropyrum pernix [Jeon 2002]
- 66.7 s-1 for DTNB; Rattus norvegicus [Luthman 1982]
- 7.1 s-1 for NADPH (pH 7.8, 37°C); Haemonchus contortus [Lu 2013]
- 7.3 s-1 for Hordeum vulgare thioredoxin 2 (mutant N45A/D46A, pH 7.5, temperature not specified in the publication); Hordeum vulgare subsp. vulgare [Kirkensgaard 2014]
- 7.7 s-1 for thioredoxin disulfide (pH 7.0, 30°C); Leptospira interrogans serovar Copenhageni [Sasoni 2016]
- 7.9 s-1 for Hordeum vulgare thioredoxin 2 (mutant G222D/A223G/G224E, pH 7.5, temperature not specified in the publication); Hordeum vulgare subsp. vulgare [Kirkensgaard 2014]
- 7.9 s-1 for Hordeum vulgare thioredoxin 2 mutant G57P (wild-type, pH 7.5, temperature not specified in the publication); Hordeum vulgare subsp. vulgare [Kirkensgaard 2014]
- 70.3 s-1 for 5,5'-dithiobis(2-nitrobenzoic acid) (wild type enzyme, in TE buffer, at 20°C); Rattus norvegicus [Cheng 2009]
- 8 s-1 for glutaredoxin 4; Escherichia coli [Fernandes 2005]
- 8 s-1 for Hordeum vulgare thioredoxin 2 (wild-type, pH 7.5, temperature not specified in the publication); Hordeum vulgare subsp. vulgare [Kirkensgaard 2014]
- 8.1 s-1 for Hordeum vulgare thioredoxin 2 (mutant G225R/G226D, pH 7.5, temperature not specified in the publication); Hordeum vulgare subsp. vulgare [Kirkensgaard 2014]
- 8.1 s-1 for thioredoxin (human thioredoxin as substrate); Homo sapiens [Turanov 2006]
- 8.28 s-1 for 5,5'-dithiobis(2-nitrobenzoic acid) (isoform TrxR2, in 50 mM Tris-HCl, 1 mM EDTA, pH 7.0, at 37°C); Homo sapiens [Rackham 2011]
- 8.5 s-1 for Hordeum vulgare thioredoxin 2 (pH 7.5, temperature not specified in the publication); Arabidopsis thaliana [Kirkensgaard 2014]
- 87.8 s-1 for 5,5'-dithio-bis(2-nitrobenzoic acid) (pH 7.5, 50°C); Meleagris gallopavo [Temel 2017]
- 9 s-1 for 5,5'-dithiobis(2-nitrobenzoic acid); Aeropyrum pernix [Jeon 2002]
- 9.4 s-1 for Escherichia coli thioredoxin (wild-type, pH 7.5, temperature not specified in the publication); Hordeum vulgare subsp. vulgare [Kirkensgaard 2014]
- 94.17 s-1 for thioredoxin disulfide (wild type enzyme, in TE buffer, at 20°C); Rattus norvegicus [Cheng 2009]

References:
[Lundström 1990] Lundström, J.; Holmgren, A. Protein disulfide-isomerase is a substrate for thioredoxin reductase and has thioredoxin-like activity (1990), J. Biol. Chem., 265, 9114-9120.
[Gleason 1990] Gleason, F.K.; Lim, C.J.; Gerami-Nejad, M.; Fuchs, J.A. Characterization of Escherichia coli thioredoxins with altered active site residues (1990), Biochemistry, 29, 3701-3709.
[Prongay 1989] Prongay, A.J.; Engelke, D.R.; Williams, C.H. Characterization of two active site mutations of thioredoxin reductase from Escherichia coli [published erratum appears in J Biol Chem 1989 Jul 15;264(20):12113] (1989), J. Biol. Chem., 264, 2656-2664.
[Luthman 1982] Luthman, M.; Holmgren, A. Rat liver thioredoxin and thioredoxin reductase: purification and characterization (1982), Biochemistry, 21, 6628-6633.
[Holmgren 1980] Holmgren, A.; Lyckeborg, C. Enzymatic reduction of alloxan by thioredoxin and NADPH-thioredoxin reductase (1980), Proc. Natl. Acad. Sci. USA, 77, 5149-5152.
[Speranza 1973] Speranza, M.L.; Ronchi, S.; Minchiotti, L. Purification and characterization of yeast thioredoxin reductase (1973), Biochim. Biophys. Acta, 327, 274-281.
[Lennon 1996] Lennon, B.W.; Williams, C.H., Jr. Enzyme-monitored turnover of Escherichia coli thioredoxin reductase: insights for catalysis (1996), Biochemistry, 35, 4704-4712.
[Wang 1996] Wang, P.F.; Veine, D.M.; Ahn, S.H.; Williams, C.H., Jr. A stable mixed disulfide between thioredoxin reductase and its substrate, thioredoxin: preparation and characterization (1996), Biochemistry, 35, 4812-4819.
[Tamura 1996] Tamura, T.; Stadtman, T.C. A new selenoprotein from human lung adenocarcinoma cells: purification, properties, and thioredoxin reductase activity (1996), Proc. Natl. Acad. Sci. USA, 93, 1006-1011.
[Zhong 2000] Zhong, L.; Holmgren, A. Essential role of selenium in the catalytic activities of mammalian thioredoxin reductase revealed by characterization of recombinant enzymes with selenocysteine mutations (2000), J. Biol. Chem., 275, 18121-18128.
[Gilberger 1997] Gilberger, T.W.; Walter, R.D.; Muller, S. Identification and characterization of the functional amino acids at the active site of the large thioredoxin reductase from Plasmodium falciparum (1997), J. Biol. Chem., 272, 29584-29589.
[Gromer 2002] Gromer, S.; Gross, J.H. Methylseleninate is a substrate rather than an inhibitor of mammalian thioredoxin reductase: implications for the antitumor effects of selenium (2002), J. Biol. Chem., 277, 9701-9706.
[Reynolds 2000] Reynolds, C.M.; Poole, L.B. Attachment of the N-terminal domain of Salmonella typhimurium AhpF to Escherichia coli thioredoxin reductase confers AhpC reductase activity but does not affect thioredoxin reductase activity (2000), Biochemistry, 39, 8859-8869.
[Watabe 1999] Watabe, S.; Makino, Y.; Ogawa, K.; Hiroi, T.; Yamamoto, Y.; Takahashi, S.Y. Mitochondrial thioredoxin reductase in bovine adrenal cortex its purification, properties, nucleotide/amino acid sequences, and identification of selenocysteine (1999), Eur. J. Biochem., 264, 74-84.
[Jeon 2002] Jeon, S.J.; Ishikawa, K. Identification and characterization of thioredoxin and thioredoxin reductase from Aeropyrum pernix K1 (2002), Eur. J. Biochem., 269, 5423-5430.
[Bauer 2003a] Bauer, H.; Gromer, S.; Urbani, A.; Schnölzer, M.; Schirmer, R.H.; Müller, H.M. Thioredoxin reductase from the malaria mosquito Anopheles gambiae (2003), Eur. J. Biochem., 270, 4272-4281.
[Fernandes 2005] Fernandes, A.P.; Fladvad, M.; Berndt, C.; Andresen, C.; Lillig, C.H.; Neubauer, P.; Sunnerhagen, M.; Holmgren, A.; Vlamis-Gardikas, A. A novel monothiol glutaredoxin (GRX4) from Escherichia coli can serve as a substrate for thioredoxin reductase (2005), J. Biol. Chem., 280, 24544-24552.
[Rendon 2004] Rendon, J.L.; del Arenal, I.P.; Guevara-Flores, A.; Uribe, A.; Plancarte, A.; Mendoza-Hernandez, G. Purification, characterization and kinetic properties of the multifunctional thioredoxin-glutathione reductase from Taenia crassiceps metacestode (cysticerci) (2004), Mol. Biochem. Parasitol., 133, 61-69.
[Lacey 2006] Lacey, B.M.; Hondal, R.J. Characterization of mitochondrial thioredoxin reductase from C. elegans (2006), Biochem. Biophys. Res. Commun., 346, 629-636.
[Eckenroth 2006] Eckenroth, B.; Harris, K.; Turanov, A.A.; Gladyshev, V.N.; Raines, R.T.; Hondal, R.J. Semisynthesis and characterization of mammalian thioredoxin reductase (2006), Biochemistry, 45, 5158-5170.
[Urig 2006] Urig, S.; Lieske, J.; Fritz-Wolf, K.; Irmler, A.; Becker, K. Truncated mutants of human thioredoxin reductase 1 do not exhibit glutathione reductase activity (2006), FEBS Lett., 580, 3595-3600.
[Turanov 2006] Turanov, A.A.; Su, D.; Gladyshev, V.N. Characterization of alternative cytosolic forms and cellular targets of mouse mitochondrial thioredoxin reductase (2006), J. Biol. Chem., 281, 22953-22963.
[Alkhalfioui 2006] Alkhalfioui, F.; Renard, M.; Montrichard, F. Unique properties of NADP-thioredoxin reductase C in legumes (2006), J. Exp. Bot., 58, 969-978.
[Ruocco 2004] Ruocco, M.R.; Ruggiero, A.; Masullo, L.; Arcari, P.; Masullo, M. A 35 kDa NAD(P)H oxidase previously isolated from the archaeon Sulfolobus solfataricus is instead a thioredoxin reductase. (2004), Biochimie, 86, 883-892.
[Eckenroth 2007a] Eckenroth, B.E.; Rould, M.A.; Hondal, R.J.; Everse, S.J. Structural and biochemical studies reveal differences in the catalytic mechanisms of mammalian and Drosophila melanogaster thioredoxin reductases (2007), Biochemistry, 46, 4694-4705.
[Eckenroth 2007b] Eckenroth, B.E.; Lacey, B.M.; Lothrop, A.P.; Harris, K.M.; Hondal, R.J. Investigation of the C-terminal redox center of high-Mr thioredoxin reductase by protein engineering and semisynthesis (2007), Biochemistry, 46, 9472-9483.
[Arias 2008] Arias, D.G.; Carranza, P.G.; Lujan, H.D.; Iglesias, A.A.; Guerrero, S.A. Immunolocalization and enzymatic functional characterization of the thioredoxin system in Entamoeba histolytica (2008), Free Radic. Biol. Med., 45, 32-39.
[Shahpiri 2008] Shahpiri, A.; Svensson, B.; Finnie, C. The NADPH-dependent thioredoxin reductase/thioredoxin system in germinating barley seeds: gene expression, protein profiles, and interactions between isoforms of thioredoxin h and thioredoxin reductase (2008), Plant Physiol., 146, 789-799.
[Angelucci 2008] Angelucci, F.; Miele, A.E.; Boumis, G.; Dimastrogiovanni, D.; Brunori, M.; Bellelli, A. Glutathione reductase and thioredoxin reductase at the crossroad: the structure of Schistosoma mansoni thioredoxin glutathione reductase (2008), Proteins, 72, 936-945.
[Lacey 2008] Lacey, B.M.; Eckenroth, B.E.; Flemer, S.; Hondal, R.J. Selenium in thioredoxin reductase: a mechanistic perspective (2008), Biochemistry, 47, 12810-12821.
[Rengby 2009] Rengby, O.; Cheng, Q.; Vahter, M.; Joernvall, H.; Arner, E.S. Highly active dimeric and low-activity tetrameric forms of selenium-containing rat thioredoxin reductase 1 (2009), Free Radic. Biol. Med., 46, 893-904.
[Cheng 2009] Cheng, Q.; Sandalova, T.; Lindqvist, Y.; Arner, E.S. Crystal structure and catalysis of the selenoprotein thioredoxin reductase 1 (2009), J. Biol. Chem., 284, 3998-4008.
[Snider 2010] Snider, G.; Grout, L.; Ruggles, E.L.; Hondal, R.J. Methaneseleninic acid is a substrate for truncated mammalian thioredoxin reductase: implications for the catalytic mechanism and redox signaling (2010), Biochemistry, 49, 10329-10338.
[Oliveira 2010] Oliveira, M.A.; Discola, K.F.; Alves, S.V.; Medrano, F.J.; Guimaraes, B.G.; Netto, L.E. Insights into the specificity of thioredoxin reductase-thioredoxin interactions. A structural and functional investigation of the yeast thioredoxin system (2010), Biochemistry, 49, 3317-3326.
[Arias 2012] Arias, D.G.; Regner, E.L.; Iglesias, A.A.; Guerrero, S.A. Entamoeba histolytica thioredoxin reductase: molecular and functional characterization of its atypical properties (2012), Biochim. Biophys. Acta, 1820, 1859-1866.
[Dai 2011] Dai, C.; Wang, M.H. Isolation and characterization of thioredoxin and NADPH-dependent thioredoxin reductase from tomato (Solanum lycopersicum) (2011), BMB Rep., 44, 692-697.
[Yuan 2010] Yuan, L.; Kim, H. Characterization of human cytosolic thioredoxin reductase by site-specific mutagenesis (2010), Bull. Korean Chem. Soc., 31, 3515-3516.
[Rackham 2011] Rackham, O.; Shearwood, A.M.; Thyer, R.; McNamara, E.; Davies, S.M.; Callus, B.A.; Miranda-Vizuete, A.; Berners-Price, S.J.; Cheng, Q.; Arner, E.S.; Filipovska, A. Substrate and inhibitor specificities differ between human cytosolic and mitochondrial thioredoxin reductases: Implications for development of specific inhibitors (2011), Free Radic. Biol. Med., 50, 689-699.
[McCarver 2014] McCarver, A.C.; Lessner, D.J. Molecular characterization of the thioredoxin system from Methanosarcina acetivorans (2014), FEBS J., 281, 4598-7611.
[Regner 2014] Regner, E.L.; Thompson, C.S.; Iglesias, A.A.; Guerrero, S.A.; Arias, D.G. Biochemical characterization of thioredoxin reductase from Babesia bovis (2014), Biochimie, 99, 44-53 .
[Lu 2013] Lu, J.; Vlamis-Gardikas, A.; Kandasamy, K.; Zhao, R.; Gustafsson, T.; Engstrand, L.; Hoffner, S.; Engman, L.; Holmgren, A. Inhibition of bacterial thioredoxin reductase An antibiotic mechanism targeting bacteria lacking glutathione (2013), FASEB J., 27, 1394-1403 .
[Sasoni 2016] Sasoni, N.; Iglesias, A.A.; Guerrero, S.A.; Arias, D.G. Functional thioredoxin reductase from pathogenic and free-living Leptospira spp. (2016), Free Radic. Biol. Med., 97, 1-13 .
[Tamaki 2015] Tamaki, S.; Maruta, T.; Sawa, Y.; Shigeoka, S.; Ishikawa, T. Biochemical and physiological analyses of NADPH-dependent thioredoxin reductase isozymes in Euglena gracilis (2015), Plant Sci., 236, 29-36 .
[Kirkensgaard 2014] Kirkensgaard, K.; Hagglund, P.; Shahpiri, A.; Finnie, C.; Henriksen, A.; Svensson, B. A novel twist on molecular interactions between thioredoxin and nicotinamide adenine dinucleotide phosphate-dependent thioredoxin reductase (2014), Proteins, 82, 607-619 .
[Temel 2017] Temel, Y.; Kufrevioglu, Ã.; Ciftci, M. Investigation of the effects of purification and characterization of turkey (Meleagris gallopavo) liver mitochondrial thioredoxin reductase enzyme and some metal ions on enzyme activity (2017), Turk. J. Chem., 41, 48-60 .